Reaction: hexadecanoate + 1,2-Diacyl-sn-glycerol (1-(11Z)-octadecenoyl,2-(9Z)-octadecenoyl, 18:1(11Z)/18:1(9Z)) = Triacylglycerol (18:1(11Z)/18:1(9Z)/16:0) + H2O
Not balanced or not checked.
Compounds:
- hexadecanoate (MNXM108; chebi:7896), C16H31O2, charge -1, SMILES CCCCCCCCCCCCCCCC(=O)[O-]
- 1,2-Diacyl-sn-glycerol (1-(11Z)-octadecenoyl,2-(9Z)-octadecenoyl, 18:1(11Z)/18:1(9Z)) (MNXM145566; biggM:12dgr18111Z1819Z)
- Triacylglycerol (18:1(11Z)/18:1(9Z)/16:0) (MNXM728758; seedM:cpd30587)
- H2O (WATER; mnx:WATER), H2O, charge 0, SMILES [H]O[H]

The same reaction in each source database:
- ModelSEED: H2O + Triacylglycerol (18:1(11Z)/18:1(9Z)/16:0) = H+ + Palmitate + 1,2-Diacyl-sn-glycerol (1-(11Z)-octadecenoyl,2-(9Z)-octadecenoyl, 18:1(11Z)/18:1(9Z))

Names: triacylglycerol acylhydrolase (18:1(11Z)/18:1(9Z)/16:0); R_TAGAH18111Z1819Z160

Source identifiers: ModelSEED rxn35117
MetaNetX MNXR180850
